Th1 Polarization Pathway
Immunopathogenesis of inflammatory bowel disease. David Q Shih, et al. World J Gastroenterol. 2008 Jan 21;14(3):390-400. PMC2679127, F3

Th1 Polarization Pathway. Polarization of naïve T-cells towards Th1 cell subtype is initially induced by IL-12, a heterodimer of the p40 and p35 subunits. Activation of signal transducer and activator of transcription-1 (STAT1) and its stimulation of transcription factor T-bet, a TH1 “master switch” that upregulates and stabilizes the expression of IL-12. IL-12 can then amplify TH1 response by upregulating IL-18 on T-cells. IL-18 then stimulates NF-κB and AP1, and in synergy with STAT4 (activated by IL-12), transactivates IFN-γ expression.

Possible Homo sapiens genes, matched automatically to the figure's text: TNFSF15, STAT4, FOS, TBX21, JUN, FOSL2, NFKB2, JUND, STAT1, FOSB, FOSL1, IL12B, RELB, RELA, TNFRSF25, NFKB1, REL, IL18, JUNB, IL12A
